Regulon: LexA regulon
Organism: Sinorhizobium meliloti 1021
Source: RegPrecise 3
Regulator type: Transcription factor
Regulation mode: repressor
Size: 23 genes in 17 operons
Method: comparative genomics reconstruction; positions are relative to the first gene's start codon
Biological process: SOS response
Effector: DNA damage
Regulator family: LexA
Regulator locus tag: SMc01183
Regulog: LexA - Rhizobiales

Regulated operons:
Operon imuA-imuB-dnaE2
  Site: GAACATAACATGAAC at -36 (score 1.8)
  imuA (SMc03790): Predicted RecA/RadA recombinase
  imuB (SMc03789): DNA polymerase-like protein PA0670
  dnaE2 (SMc03788): DNA polymerase III alpha subunit (EC 2.7.7.7)
Operon lexA
  Site: GTTCTTGATTTGTTT at -35 (score 5.5)
  lexA (SMc01183): SOS-response repressor and protease LexA (EC 3.4.21.88)
Operon uvrA
  Site: GTTCTTTTTTTGTTC at -143 (score 5.6)
  uvrA (SMc01235): Excinuclease ABC subunit A
Operon PF04055
  Site: GTTCTTGATTTGTTC at -79 (score 5.7)
  PF04055 (SMc00866): Radical SAM domain protein
Operon uvrD
  Site: GAATAAAAGAAGAAC at -58 (score 0.3)
  uvrD (SMc01461): ATP-dependent DNA helicase II
Operon dnaE
  Site: GAACAAAAAGGGAAC at -273 (score 0.5)
  dnaE (SMc01375): DNA polymerase III alpha subunit (EC 2.7.7.7)
Operon imuA-imuB-dnaE2
  Site: GAACAAATACAGAAC at -61 (score 0.7)
  imuA (SMa0888): Predicted RecA/RadA recombinase
  imuB (SMa0890): DNA polymerase-like protein PA0670
  dnaE2 (SMa0892): DNA polymerase III alpha subunit (EC 2.7.7.7)
Operon recA
  Sites: GAACAAGAATCGAAC at -141 (score 2); GAACAAAACATGTAC at -73 (score 1.9)
  recA (SMc00760): Recombinase A
Operon uvrD2
  Site: GTTCCCCCTCCGTTC at -59 (score 4.3)
  uvrD2 (SMa2321): ATP-dependent DNA helicase II
Operon parE
  Site: ATTCGCCTTTTGTTC at -132 (score 4.6)
  parE (SMc01018): Topoisomerase IV subunit B (EC 5.99.1.-)
Operon uvrB
  Site: GTTTCCCTTTTGTAC at -60 (score 4.5)
  uvrB (SMc04231): Excinuclease ABC subunit B
Operon rna
  Site: GTTCCTGTTTTGTTT at -36 (score 5.3)
  rna (SMc02819): Ribonuclease T2
Operon dinP
  Sites: GTTCAACATTTGTTC at -20 (score 5); GTTCCGGATATGATC at -9 (score 4.6)
  dinP (SMc01373): DNA polymerase IV (EC 2.7.7.7)
Operon ruvC-ruvA-ruvB
  Site: GTTTTTGTTTTGTTC at -58 (score 5.4)
  ruvC (SMc03967): Crossover junction endodeoxyribonuclease RuvC (EC 3.1.22.4)
  ruvA (SMc03966): Holliday junction DNA helicase RuvA
  ruvB (SMc03965): Holliday junction DNA helicase RuvB
Operon yifB
  Site: GTTCTATCATTGTTC at -153 (score 4.7)
  yifB (SMc00420): Conserved hypothetical protein
Operon rmuC
  Site: GTTCTCGTTTTGATC at -49 (score 5.2)
  rmuC (SMc01102): DNA recombination protein RmuC
Operon ssb
  Site: GAACAAAAAAAGAAC at -158 (score 0.8)
  ssb (SMc01233): Single-stranded DNA-binding protein
